Left side:
- dAMP [2'-deoxyadenosine 5'-monophosphate(2−)] (inside): CHEBI:58245; formula C10H12N5O6P, charge -2; SMILES Nc1ncnc2c1ncn2[C@H]1C[C@H](O)[C@@H](COP(=O)([O-])[O-])O1
- ADP [ADP(3−)] (outside): CHEBI:456216; formula C10H12N5O10P2, charge -3; SMILES Nc1ncnc2c1ncn2[C@@H]1O[C@H](COP(=O)([O-])OP(=O)([O-])[O-])[C@@H](O)[C@H]1O
- H(+) [hydron] (outside): CHEBI:15378; formula H, charge 1; SMILES [H+]
Right side:
- dAMP [2'-deoxyadenosine 5'-monophosphate(2−)] (outside): CHEBI:58245; formula C10H12N5O6P, charge -2; SMILES Nc1ncnc2c1ncn2[C@H]1C[C@H](O)[C@@H](COP(=O)([O-])[O-])O1
- ADP [ADP(3−)] (inside): CHEBI:456216; formula C10H12N5O10P2, charge -3; SMILES Nc1ncnc2c1ncn2[C@@H]1O[C@H](COP(=O)([O-])OP(=O)([O-])[O-])[C@@H](O)[C@H]1O
- H(+) [hydron] (inside): CHEBI:15378; formula H, charge 1; SMILES [H+]
Reaction SMILES (left to right): NC1=NC=NC2=C1N=CN2[C@H]1C[C@H](O)[C@@H](COP(=O)([O-])[O-])O1.NC1=NC=NC2=C1N=CN2[C@@H]1O[C@H](COP(=O)([O-])OP(=O)([O-])[O-])[C@@H](O)[C@H]1O.[H+]>>NC1=NC=NC2=C1N=CN2[C@H]1C[C@H](O)[C@@H](COP(=O)([O-])[O-])O1.NC1=NC=NC2=C1N=CN2[C@@H]1O[C@H](COP(=O)([O-])OP(=O)([O-])[O-])[C@@H](O)[C@H]1O.[H+]
Status: approved, transport across a membrane, chemically balanced.

Enzymes curated in Swiss-Prot (10 proteins, 7 organisms):
- Homo sapiens (Human): SLC25A24, Mitochondrial adenyl nucleotide antiporter SLC25A24 (Q6NUK1; experimental; PMID:15123600); SLC25A23, Mitochondrial adenyl nucleotide antiporter SLC25A23 (Q9BV35; experimental; PMID:15123600)
- Bos taurus (Bovine): SLC25A24, Mitochondrial adenyl nucleotide antiporter SLC25A24 (A5PJZ1; by similarity)
- Danio rerio (Zebrafish) (Brachydanio rerio): slc25a24, Mitochondrial adenyl nucleotide antiporter SLC25A24 (Q66L49; by similarity)
- Mus musculus (Mouse): Slc25a23, Mitochondrial adenyl nucleotide antiporter SLC25A23 (Q6GQS1; by similarity); Slc25a24, Mitochondrial adenyl nucleotide antiporter SLC25A24 (Q8BMD8; by similarity)
- Oryctolagus cuniculus (Rabbit): SLC25A24, Mitochondrial adenyl nucleotide antiporter SLC25A24 (O18757; by similarity)
- Xenopus laevis (African clawed frog): slc25a24-b, Mitochondrial adenyl nucleotide antiporter SLC25A24-B (Q7T0U6; by similarity); slc25a24-a, Mitochondrial adenyl nucleotide antiporter SLC25A24-A (Q7ZY36; by similarity)
- Xenopus tropicalis (Western clawed frog) (Silurana tropicalis): slc25a24, Mitochondrial adenyl nucleotide antiporter SLC25A24 (Q5XHA0; by similarity)

Literature: PMID:15123600

These participants make up RHEA:73675: dAMP(in) + ADP(out) + H(+)(out) = dAMP(out) + ADP(in) + H(+)(in)
